MNXR170325: reaction in the MetaNetX namespace

Reaction: heptadecanoyl-CoA (MNXM1104779) + 2-oxoglutarate (MNXM1368744) + O2 (MNXM735438) = CO2 (MNXM13) + succinate (MNXM25) + 2-hydroxyheptadecanoyl-CoA (MNXM745477)
Mass and charge balanced.
Compounds:
- heptadecanoyl-CoA (MNXM1104779; chebi:74307), C38H64N7O17P3S, charge -4, SMILES CCCCCCCCCCCCCCCCC(=O)SCCNC(=O)CCNC(=O)[C@H](O)C(C)(C)COP(=O)([O-])OP(=O)([O-])OC[C@H]1O[C@@H](N2C=NC3=C2N=CN=C3N)[C@H](O)[C@@H]1OP(=O)([O-])[O-]
- 2-oxoglutarate (MNXM1368744; chebi:16810), C5H4O5, charge -2, SMILES O=C([O-])CCC(=O)C(=O)[O-]
- O2 (MNXM735438; chebi:15379), O2, charge 0, SMILES O=O
- CO2 (MNXM13; chebi:16526), CO2, charge 0, SMILES O=C=O
- succinate (MNXM25; chebi:30031), C4H4O4, charge -2, SMILES O=C([O-])CCC(=O)[O-]
- 2-hydroxyheptadecanoyl-CoA (MNXM745477; chebi:138297), C38H64N7O18P3S, charge -4, SMILES CCCCCCCCCCCCCCCC(O)C(=O)SCCNC(=O)CCNC(=O)[C@H](O)C(C)(C)COP(=O)([O-])OP(=O)([O-])OC[C@H]1O[C@@H](N2C=NC3=C2N=CN=C3N)[C@H](O)[C@@H]1OP(=O)([O-])[O-]

The same reaction in each source database:
- Rhea 54616: heptadecanoyl-CoA + 2-oxoglutarate + O2 = 2-hydroxyheptadecanoyl-CoA + succinate + CO2
